Ferredoxin-type protein napG (napG, b2205, UniProt P0AAL3)

Organism: Escherichia coli K-12 MG1655
General function: Involved in electron carrier activity
Specific function: Involved in electron transfer (Probable)

Reactions
Nitrite + Acceptor + Water <=> Nitrate + Reduced acceptor

Metabolites
Hydrogen ion; Nitrate; Nitrite; Ubiquinol-8; Ubiquinone-8; Water

Gene Ontology
Function: binding; electron carrier activity; iron-sulfur cluster binding; metal cluster binding

References
PMID 9278503, PMID 16738553, PMID 17218314